Caption: Schematic illustration of Ras/Raf/MEK/ERK signaling downstream of cell membranes tyrosine kinase receptors including EGFR that negatively regulate apoptosis through modulating degradation of Bim and Mcl-1 (A), mechanism by which osimertinib induces apoptosis in the sensitive EGFR-mutant NSCLC cells though targeting this pathway (A), and rationale for co-targeting mutant EGFR (mEGFR) and MEK/ERK to enhance apoptosis in the resistant EGFR-mutant NSCLC cells (B). The red arrows indicate the changes caused by osimertinib (A) or the combination of osimertinib with a MEK (eg, trametinib) or ERK (eg, GDC0994) inhibitor (B). amp, amplification; mut, mutation.
Paper: Managing Acquired Resistance to Third-Generation EGFR Tyrosine Kinase Inhibitors Through Co-Targeting MEK/ERK Signaling. Danlei Yu, et al. Lung Cancer (Auckl). 2021;12:1-10. PMC7872905, F1
Pathway figure: Managing Acquired Resistance to Third-Generation EGFR Tyrosine Kinase Inhibitors Through Co-Targeting MEK/ERK Signaling
